Curated chemical-gene interactions, Comparative Toxicogenomics Database (part 21 of 37)
Organism: Rattus norvegicus

- [the compound co-treated with tributyltin] results in increased expression of NDUFS1 mRNA (PMID 31129395)
- [the compound co-treated with bisphenol F co-treated with bisphenol S] results in increased expression of NDUFS2 mRNA (PMID 36041667)
- [the compound co-treated with bisphenol F co-treated with bisphenol S] results in increased expression of NDUFS3 mRNA (PMID 36041667)
- [the compound co-treated with bisphenol F co-treated with bisphenol S] results in decreased expression of NDUFS5 mRNA (PMID 36041667)
- [the compound co-treated with Testosterone] results in increased expression of NDUFS6 mRNA (PMID 26496021)
- [the compound co-treated with bisphenol F co-treated with bisphenol S] results in increased expression of NDUFV1 mRNA (PMID 36041667)
- [the compound co-treated with bisphenol F co-treated with bisphenol S] results in decreased expression of NDUFV3 mRNA (PMID 36041667)
- [the compound co-treated with Estradiol] results in increased expression of NECAB1 mRNA (PMID 26496021)
- [the compound co-treated with bisphenol F co-treated with bisphenol S] results in decreased expression of NECAP1 mRNA (PMID 36041667)
- [the compound co-treated with Genistein] results in increased methylation of NECAP2 gene (PMID 28505145)
- [the compound co-treated with bisphenol F co-treated with bisphenol S] results in decreased expression of NEDD4 mRNA (PMID 36041667)
- [the compound co-treated with bisphenol F co-treated with bisphenol S] results in increased expression of NEDD8 mRNA (PMID 36041667)
- Fulvestrant inhibits the reaction [the compound results in decreased expression of NEFH protein] (PMID 27364615)
- [the compound co-treated with bisphenol F co-treated with bisphenol S] results in decreased expression of NEFL mRNA (PMID 36041667)
- [the compound co-treated with bisphenol F co-treated with bisphenol S] results in decreased expression of NEFM mRNA (PMID 36041667)
- [the compound co-treated with tributyltin] results in decreased expression of NEIL3 mRNA (PMID 31129395)
- [the compound co-treated with Testosterone] results in increased expression of NEK3 mRNA (PMID 26496021)
- [the compound co-treated with Testosterone] results in increased expression of NEK7 mRNA (PMID 26496021)
- [the compound co-treated with bisphenol F co-treated with bisphenol S] results in increased expression of NELFB mRNA (PMID 36041667)
- [the compound co-treated with Estradiol] results in increased expression of NELL1 mRNA (PMID 26496021)
- [the compound co-treated with Estradiol] results in increased expression of NEO1 mRNA (PMID 26496021)
- Curcumin inhibits the reaction [the compound results in decreased expression of NES mRNA] (PMID 25963729)
- [the compound co-treated with bisphenol F co-treated with bisphenol S] results in decreased expression of NEURL4 mRNA (PMID 36041667)
- Curcumin inhibits the reaction [the compound results in decreased expression of NEUROD1 mRNA] (PMID 25963729)
- cyanidin promotes the reaction [the compound results in increased expression of NEUROD1 mRNA] (PMID 37843801)
- [the compound co-treated with bisphenol F co-treated with bisphenol S] results in decreased expression of NEUROD6 mRNA (PMID 36041667)
- Curcumin inhibits the reaction [the compound results in decreased expression of NEUROG1 mRNA] (PMID 25963729)
- [the compound co-treated with enzacamene co-treated with octylmethoxycinnamate co-treated with butylparaben co-treated with Androgen Antagonists co-treated with Acetaminophen] results in decreased expression of NF1 mRNA (PMID 25607892)
- [the compound co-treated with enzacamene co-treated with octylmethoxycinnamate co-treated with butylparaben] results in decreased expression of NF1 mRNA (PMID 25607892)
- [the compound co-treated with bisphenol F co-treated with bisphenol S] results in decreased expression of NFATC3 mRNA (PMID 36041667)
- [the compound co-treated with bisphenol F co-treated with bisphenol S] results in decreased expression of NFE2L1 mRNA (PMID 36041667)
- Fluvastatin inhibits the reaction [the compound results in decreased expression of NFE2L2 protein] (PMID 35465754)
- Fluvastatin promotes the reaction [taxifolin inhibits the reaction [the compound results in decreased expression of NFE2L2 protein]] (PMID 35465754)
- Luteolin inhibits the reaction [the compound results in decreased expression of NFE2L2 protein] (PMID 31091348)
- p-coumaric acid inhibits the reaction [the compound results in increased expression of NFE2L2 protein] (PMID 38513920)
- Resveratrol analog inhibits the reaction [the compound results in decreased expression of NFE2L2 protein] (PMID 34067838)
- taxifolin inhibits the reaction [the compound results in decreased expression of NFE2L2 protein] (PMID 35465754)
- taxifolin promotes the reaction [Fluvastatin inhibits the reaction [the compound results in decreased expression of NFE2L2 protein]] (PMID 35465754)
- Zinc Oxide inhibits the reaction [the compound results in decreased expression of NFE2L2 mRNA] (PMID 37682394)
- [the compound co-treated with Estradiol] results in decreased expression of NFIC mRNA (PMID 26496021)
- [the compound co-treated with Genistein] results in decreased methylation of NFIL3 gene (PMID 28505145)
- the compound promotes the reaction [Fructose results in decreased expression of NFKBIA protein] (PMID 31661889)
- Fructose promotes the reaction [the compound results in decreased expression of NFKBIA protein] (PMID 31661889)
- [the compound co-treated with Estradiol] results in increased expression of NGEF mRNA (PMID 26496021)
- [the compound co-treated with bisphenol F co-treated with bisphenol S] results in increased expression of NHERF1 mRNA (PMID 36041667)
- [the compound co-treated with bisphenol F co-treated with bisphenol S] results in increased expression of NHLH2 mRNA (PMID 36041667)
- [the compound co-treated with Estradiol] results in increased expression of NHLRC3 mRNA (PMID 26496021)
- [the compound co-treated with Genistein] results in decreased methylation of NHP2 gene (PMID 28505145)
- [the compound co-treated with Genistein] results in increased methylation of NHP2 gene (PMID 28505145)
- [the compound co-treated with bisphenol F co-treated with bisphenol S] results in decreased expression of NISCH mRNA (PMID 36041667)
- [the compound co-treated with bisphenol F co-treated with bisphenol S] results in decreased expression of NIT1 mRNA (PMID 36041667)
- [the compound co-treated with Testosterone] results in increased expression of NIT1 mRNA (PMID 26496021)
- [the compound co-treated with bisphenol F co-treated with bisphenol S] results in increased expression of NKPD1 mRNA (PMID 36041667)
- [the compound co-treated with bisphenol F co-treated with bisphenol S] results in decreased expression of NKX2-1 mRNA (PMID 36041667)
- [the compound co-treated with enzacamene co-treated with octylmethoxycinnamate co-treated with butylparaben co-treated with Androgen Antagonists co-treated with Acetaminophen] results in increased expression of NLGN1 mRNA (PMID 25607892)
- [the compound co-treated with enzacamene co-treated with octylmethoxycinnamate co-treated with butylparaben] results in decreased expression of NLGN1 mRNA (PMID 25607892)
- [the compound co-treated with enzacamene co-treated with octylmethoxycinnamate co-treated with butylparaben] results in increased expression of NLGN1 mRNA (PMID 25607892)
- [the compound co-treated with Diethylhexyl Phthalate co-treated with Dibutyl Phthalate] affects the methylation of NLGN2 promoter (PMID 23359474)
- [the compound co-treated with bisphenol F co-treated with bisphenol S] results in increased expression of NLGN3 mRNA (PMID 36041667)
- [the compound co-treated with bisphenol F co-treated with bisphenol S] results in increased expression of NLRP1A mRNA (PMID 36041667)
- Fluvastatin inhibits the reaction [the compound results in increased expression of NLRP3 protein] (PMID 35465754)
- Fluvastatin promotes the reaction [taxifolin inhibits the reaction [the compound results in increased expression of NLRP3 protein]] (PMID 35465754)
- taxifolin inhibits the reaction [the compound results in increased expression of NLRP3 protein] (PMID 35465754)
- taxifolin promotes the reaction [Fluvastatin inhibits the reaction [the compound results in increased expression of NLRP3 protein]] (PMID 35465754)
- [the compound co-treated with Testosterone] results in decreased expression of NLRP5 mRNA (PMID 26496021)
- [the compound co-treated with bisphenol F co-treated with bisphenol S] results in increased expression of NME1 mRNA (PMID 36041667)
- [the compound co-treated with bisphenol F co-treated with bisphenol S] results in increased expression of NME2 mRNA (PMID 36041667)
- [the compound co-treated with Estradiol] results in decreased expression of NME2 mRNA (PMID 26496021)
- [the compound co-treated with Testosterone] results in increased expression of NME3 mRNA (PMID 26496021)
- [the compound co-treated with Estradiol] results in increased expression of NMNAT1 mRNA (PMID 26496021)
- [the compound co-treated with Genistein] results in decreased methylation of NMNAT1 gene (PMID 28505145)
- [the compound co-treated with Diethylhexyl Phthalate co-treated with Dibutyl Phthalate] affects the methylation of NMNAT2 promoter (PMID 23359474)
- [the compound co-treated with bisphenol F co-treated with bisphenol S] results in decreased expression of NMT1 mRNA (PMID 36041667)
- [the compound co-treated with bisphenol F co-treated with bisphenol S] results in decreased expression of NMT2 mRNA (PMID 36041667)
- [the compound co-treated with Genistein] results in increased methylation of NMU gene (PMID 28505145)
- [the compound co-treated with Estradiol] results in decreased expression of NNT mRNA (PMID 26496021)
- [the compound co-treated with bisphenol F co-treated with bisphenol S] results in decreased expression of NOD2 mRNA (PMID 36041667)
- [the compound co-treated with Estradiol] results in decreased expression of NOL10 mRNA (PMID 26496021)
- [the compound co-treated with Testosterone] results in increased expression of NOL10 mRNA (PMID 26496021)
- [the compound co-treated with tributyltin] results in increased expression of NOL4 mRNA (PMID 31129395)
- [the compound co-treated with bisphenol F co-treated with bisphenol S] results in decreased expression of NOL7 mRNA (PMID 36041667)
- [the compound co-treated with bisphenol F co-treated with bisphenol S] results in increased expression of NOP2 mRNA (PMID 36041667)
- [the compound co-treated with Dietary Fats] results in decreased expression of NOS1 protein (PMID 31489946)
- Resveratrol inhibits the reaction [[the compound co-treated with Dietary Fats] results in decreased expression of NOS1 protein] (PMID 31489946)
- [the compound co-treated with Dietary Fats] results in decreased expression of NOS3 protein (PMID 31489946)
- [the compound co-treated with Fructose] results in increased expression of NOS3 mRNA (PMID 27622962)
- Resveratrol inhibits the reaction [[the compound co-treated with Dietary Fats] results in decreased expression of NOS3 protein] (PMID 31489946)
- [the compound co-treated with bisphenol F co-treated with bisphenol S] results in decreased expression of NOSIP mRNA (PMID 36041667)
- [the compound co-treated with Estradiol] results in increased expression of NOSTRIN mRNA (PMID 26496021)
- [the compound co-treated with Diethylhexyl Phthalate co-treated with Dibutyl Phthalate] affects the methylation of NOTCH2 promoter (PMID 23359474)
- [the compound co-treated with enzacamene co-treated with octylmethoxycinnamate co-treated with butylparaben co-treated with Androgen Antagonists co-treated with Acetaminophen] results in increased expression of NOTCH2 mRNA (PMID 25607892)
- [the compound co-treated with enzacamene co-treated with octylmethoxycinnamate co-treated with butylparaben] results in decreased expression of NOTCH2 mRNA (PMID 25607892)
- [the compound co-treated with enzacamene co-treated with octylmethoxycinnamate co-treated with butylparaben co-treated with Androgen Antagonists co-treated with Acetaminophen] results in increased expression of NOTCH4 mRNA (PMID 25607892)
- [the compound co-treated with enzacamene co-treated with octylmethoxycinnamate co-treated with butylparaben] results in decreased expression of NOTCH4 mRNA (PMID 25607892)
- [the compound co-treated with Genistein] results in increased methylation of NOVA1 gene (PMID 28505145)
- [the compound co-treated with Estradiol] results in increased expression of NOXA1 mRNA (PMID 26496021)
- [the compound co-treated with Testosterone] results in increased expression of NPAS2 mRNA (PMID 26496021)
- [the compound co-treated with Estradiol] results in increased expression of NPAS3 mRNA (PMID 26496021)
- [the compound co-treated with bisphenol F co-treated with bisphenol S] results in decreased expression of NPC1 mRNA (PMID 36041667)
- [the compound co-treated with bisphenol F co-treated with bisphenol S] results in increased expression of NPC2 mRNA (PMID 36041667)
- [the compound co-treated with Diethylhexyl Phthalate co-treated with Dibutyl Phthalate] affects the methylation of NPC2 promoter (PMID 23359474)
- [the compound co-treated with bisphenol F co-treated with bisphenol S] results in decreased expression of NPHP1 mRNA (PMID 36041667)
- [the compound co-treated with bisphenol F co-treated with bisphenol S] results in decreased expression of NPM1 mRNA (PMID 36041667)
- [the compound co-treated with Diethylhexyl Phthalate co-treated with Dibutyl Phthalate] affects the methylation of NPM1 promoter (PMID 23359474)
- [the compound co-treated with bisphenol F co-treated with bisphenol S] results in increased expression of NPR2 mRNA (PMID 36041667)
- [the compound co-treated with Estradiol] results in decreased expression of NPR3 mRNA (PMID 26496021)
- [the compound co-treated with bisphenol F co-treated with bisphenol S] results in decreased expression of NPTX2 mRNA (PMID 36041667)
- [the compound co-treated with Estradiol] results in increased expression of NPY1R mRNA (PMID 26496021)
- [the compound co-treated with Genistein] results in increased methylation of NPY1R gene (PMID 28505145)
- [the compound co-treated with bisphenol F co-treated with bisphenol S] results in decreased expression of NR1D1 mRNA (PMID 36041667)
- [the compound co-treated with bisphenol F co-treated with bisphenol S] results in decreased expression of NR2C2AP mRNA (PMID 36041667)
- [the compound co-treated with bisphenol F co-treated with bisphenol S] results in decreased expression of NR2F6 mRNA (PMID 36041667)
- lithospermate B inhibits the reaction [the compound results in increased phosphorylation of NR3C1 protein] (PMID 34165232)
- LY 379268 inhibits the reaction [the compound results in decreased expression of NR3C1 mRNA] (PMID 25812946)
- [the compound co-treated with enzacamene co-treated with octylmethoxycinnamate co-treated with butylparaben co-treated with Androgen Antagonists co-treated with Acetaminophen] results in increased expression of NR3C2 mRNA (PMID 25607892)
- [the compound co-treated with bisphenol F co-treated with bisphenol S] results in decreased expression of NR4A1 mRNA (PMID 36041667)
- NR4A1 protein inhibits the reaction [the compound results in decreased expression of RELA protein] (PMID 33582411)
- [the compound co-treated with Diethylhexyl Phthalate co-treated with Dibutyl Phthalate] affects the methylation of NR4A3 promoter (PMID 23359474)
- [the compound co-treated with Genistein] results in increased methylation of NRBF2 gene (PMID 28505145)
- [the compound co-treated with bisphenol F co-treated with bisphenol S] results in decreased expression of NRBP1 mRNA (PMID 36041667)
- [the compound co-treated with enzacamene co-treated with octylmethoxycinnamate co-treated with butylparaben co-treated with Androgen Antagonists co-treated with Acetaminophen] results in increased expression of NRCAM mRNA (PMID 25607892)
- [the compound co-treated with Estradiol] results in decreased expression of NRCAM mRNA (PMID 26496021)
- [the compound co-treated with Testosterone] results in increased expression of NRCAM mRNA (PMID 26496021)
- [the compound co-treated with bisphenol F co-treated with bisphenol S] results in decreased expression of NRG1 mRNA (PMID 36041667)
- [the compound co-treated with enzacamene co-treated with octylmethoxycinnamate co-treated with butylparaben co-treated with Androgen Antagonists co-treated with Acetaminophen] results in decreased expression of NRG1 mRNA (PMID 25607892)
- [the compound co-treated with enzacamene co-treated with octylmethoxycinnamate co-treated with butylparaben] results in decreased expression of NRG1 mRNA (PMID 25607892)
- [the compound co-treated with bisphenol F co-treated with bisphenol S] results in increased expression of NRM mRNA (PMID 36041667)
- [the compound co-treated with enzacamene co-treated with octylmethoxycinnamate co-treated with butylparaben co-treated with Androgen Antagonists co-treated with Acetaminophen] results in increased expression of NRXN1 mRNA (PMID 25607892)
- [the compound co-treated with Genistein] results in increased methylation of NRXN1 gene (PMID 28505145)
- [the compound co-treated with bisphenol F co-treated with bisphenol S] results in decreased expression of NRXN2 mRNA (PMID 36041667)
- [the compound co-treated with enzacamene co-treated with octylmethoxycinnamate co-treated with butylparaben co-treated with Androgen Antagonists co-treated with Acetaminophen] results in increased expression of NRXN2 mRNA (PMID 25607892)
- [the compound co-treated with enzacamene co-treated with octylmethoxycinnamate co-treated with butylparaben] results in decreased expression of NRXN2 mRNA (PMID 25607892)
- [the compound co-treated with bisphenol F co-treated with bisphenol S] results in decreased expression of NSG1 mRNA (PMID 36041667)
- [the compound co-treated with Diethylhexyl Phthalate co-treated with Dibutyl Phthalate] affects the methylation of NSG1 promoter (PMID 23359474)
- [the compound co-treated with bisphenol F co-treated with bisphenol S] results in increased expression of NSG2 mRNA (PMID 36041667)
- [the compound co-treated with bisphenol F co-treated with bisphenol S] results in increased expression of NSMCE1 mRNA (PMID 36041667)
- [the compound co-treated with tributyltin] results in increased expression of NSMCE3 mRNA (PMID 31129395)
- [the compound co-treated with Estradiol] results in decreased expression of NT5DC3 mRNA (PMID 26496021)
- [the compound co-treated with Testosterone] results in increased expression of NTAN1 mRNA (PMID 26496021)
- [the compound co-treated with Diethylhexyl Phthalate co-treated with Dibutyl Phthalate] affects the methylation of NTF3 promoter (PMID 23359474)
- [the compound co-treated with Diethylhexyl Phthalate co-treated with Dibutyl Phthalate] affects the methylation of NTNG1 promoter (PMID 23359474)
- [the compound co-treated with Diethylhexyl Phthalate co-treated with Dibutyl Phthalate] affects the methylation of NTNG2 promoter (PMID 23359474)
- [the compound co-treated with Genistein] results in increased methylation of NTNG2 gene (PMID 28505145)
- [the compound co-treated with enzacamene co-treated with octylmethoxycinnamate co-treated with butylparaben co-treated with Androgen Antagonists co-treated with Acetaminophen] results in increased expression of NTRK1 mRNA (PMID 25607892)
- [the compound co-treated with enzacamene co-treated with octylmethoxycinnamate co-treated with butylparaben co-treated with Androgen Antagonists co-treated with Acetaminophen] results in decreased expression of NTRK2 mRNA (PMID 25607892)
- [the compound co-treated with enzacamene co-treated with octylmethoxycinnamate co-treated with butylparaben] results in increased expression of NTRK2 mRNA (PMID 25607892)
- Lycopene inhibits the reaction [the compound results in decreased expression of NTRK2 protein] (PMID 32153214)
- [the compound co-treated with bisphenol F co-treated with bisphenol S] results in increased expression of NTRK3 mRNA (PMID 36041667)
- [the compound co-treated with enzacamene co-treated with octylmethoxycinnamate co-treated with butylparaben co-treated with Androgen Antagonists co-treated with Acetaminophen] results in increased expression of NTRK3 mRNA (PMID 25607892)
- [the compound co-treated with enzacamene co-treated with octylmethoxycinnamate co-treated with butylparaben] results in increased expression of NTRK3 mRNA (PMID 25607892)
- [the compound co-treated with Estradiol] results in increased expression of NTRK3 mRNA (PMID 26496021)
- [the compound co-treated with bisphenol F co-treated with bisphenol S] results in increased expression of NTSR2 mRNA (PMID 36041667)
- [the compound co-treated with bisphenol F co-treated with bisphenol S] results in decreased expression of NUAK1 mRNA (PMID 36041667)
- [the compound co-treated with bisphenol F co-treated with bisphenol S] results in decreased expression of NUB1 mRNA (PMID 36041667)
- [the compound co-treated with bisphenol F co-treated with bisphenol S] results in decreased expression of NUDT2 mRNA (PMID 36041667)
- [the compound co-treated with bisphenol F co-treated with bisphenol S] results in decreased expression of NUDT3 mRNA (PMID 36041667)
- [the compound co-treated with bisphenol F co-treated with bisphenol S] results in decreased expression of NUDT4 mRNA (PMID 36041667)
- [the compound co-treated with Genistein] results in increased methylation of NUDT7 gene (PMID 28505145)
- [the compound co-treated with bisphenol F co-treated with bisphenol S] results in decreased expression of NUMA1 mRNA (PMID 36041667)
- [the compound co-treated with bisphenol F co-treated with bisphenol S] results in decreased expression of NUMBL mRNA (PMID 36041667)
- [the compound co-treated with Estradiol] results in decreased expression of NUP107 mRNA (PMID 26496021)
- [the compound co-treated with Testosterone] results in decreased expression of NUP107 mRNA (PMID 26496021)
- [the compound co-treated with bisphenol F co-treated with bisphenol S] results in decreased expression of NUP43 mRNA (PMID 36041667)
- [the compound co-treated with Testosterone] results in decreased expression of NUPR1 mRNA (PMID 26496021)
- [the compound co-treated with bisphenol F co-treated with bisphenol S] results in decreased expression of NUSAP1 mRNA (PMID 36041667)
- [the compound co-treated with enzacamene co-treated with octylmethoxycinnamate co-treated with butylparaben] results in decreased expression of NXPH3 mRNA (PMID 25607892)
- [the compound co-treated with Genistein] results in increased methylation of OARD1 gene (PMID 28505145)
- [the compound co-treated with Testosterone] results in increased expression of OAS1A mRNA (PMID 26496021)
- [the compound co-treated with bisphenol F co-treated with bisphenol S] results in increased expression of OAS1B mRNA (PMID 36041667)
- [the compound co-treated with Testosterone] results in increased expression of OAS1B mRNA (PMID 26496021)
- [the compound co-treated with tributyltin] results in increased expression of OAS1D mRNA (PMID 31129395)
- [the compound co-treated with Testosterone] results in increased expression of OAS1I mRNA (PMID 26496021)
- [the compound co-treated with bisphenol F co-treated with bisphenol S] results in decreased expression of OASL mRNA (PMID 36041667)
- [the compound co-treated with bisphenol F co-treated with bisphenol S] results in decreased expression of OASL2 mRNA (PMID 36041667)
- [the compound co-treated with Estradiol] results in decreased expression of OAT mRNA (PMID 26496021)
- [the compound co-treated with bisphenol F co-treated with bisphenol S] results in increased expression of OAZ1 mRNA (PMID 36041667)
- [the compound co-treated with Testosterone] results in increased expression of OAZ1 mRNA (PMID 26496021)
- [the compound co-treated with Estradiol] results in increased expression of OBP2A mRNA (PMID 26496021)
- [the compound co-treated with bisphenol F co-treated with bisphenol S] results in decreased expression of OCIAD1 mRNA (PMID 36041667)
- the compound results in decreased expression of and affects the localization of OCLN protein (PMID 19497385)
- Estradiol promotes the reaction [the compound results in decreased expression of OCLN mRNA] (PMID 27174447)
- [the compound co-treated with bisphenol F co-treated with bisphenol S] results in decreased expression of ODF2 mRNA (PMID 36041667)
- [the compound co-treated with Estradiol] results in increased expression of ODF2L mRNA (PMID 26496021)
- [the compound co-treated with Testosterone] results in increased expression of ODF4 mRNA (PMID 26496021)
- [the compound co-treated with Estradiol] results in decreased expression of ODR4 mRNA (PMID 26496021)
- the compound results in increased expression of and results in decreased activity of OGA protein (PMID 31332466)
- the compound promotes the reaction [NG-Nitroarginine Methyl Ester results in decreased activity of OGDH protein] (PMID 37718616, 38029875)
- [the compound co-treated with tributyltin] results in decreased expression of OGG1 mRNA (PMID 31129395)
- [the compound co-treated with Estradiol] results in increased expression of OLAH mRNA (PMID 26496021)
- [the compound co-treated with bisphenol F co-treated with bisphenol S] results in increased expression of OLIG1 mRNA (PMID 36041667)
- [the compound co-treated with Estradiol] results in increased expression of OLR1500 mRNA (PMID 26496021)
- [the compound co-treated with Testosterone] results in increased expression of OLR1537 mRNA (PMID 26496021)
- [the compound co-treated with bisphenol F co-treated with bisphenol S] results in increased expression of OMG mRNA (PMID 36041667)
- [the compound co-treated with bisphenol F co-treated with bisphenol S] results in increased expression of OPALIN mRNA (PMID 36041667)
- [the compound co-treated with Testosterone] results in decreased expression of OPCML mRNA (PMID 26496021)
- [the compound co-treated with tributyltin] results in decreased expression of OR10A48 mRNA (PMID 31129395)
- [the compound co-treated with Testosterone] results in increased expression of OR10G1B mRNA (PMID 26496021)
- [the compound co-treated with Testosterone] results in increased expression of OR10N1 mRNA (PMID 26496021)
- [the compound co-treated with tributyltin] results in decreased expression of OR12E13B mRNA (PMID 31129395)
- [the compound co-treated with tributyltin] results in decreased expression of OR13C3 mRNA (PMID 31129395)
- [the compound co-treated with tributyltin] results in increased expression of OR13F5 mRNA (PMID 31129395)
- [the compound co-treated with tributyltin] results in decreased expression of OR13M2 mRNA (PMID 31129395)
- [the compound co-treated with tributyltin] results in decreased expression of OR1AD1 mRNA (PMID 31129395)
- [the compound co-treated with tributyltin] results in decreased expression of OR1F19F mRNA (PMID 31129395)
- [the compound co-treated with Estradiol] results in increased expression of OR1F21 mRNA (PMID 26496021)
- [the compound co-treated with Genistein] results in decreased methylation of OR1F26 gene (PMID 28505145)
- [the compound co-treated with Genistein] results in decreased methylation of OR1F27 gene (PMID 28505145)
- [the compound co-treated with Estradiol] results in increased expression of OR1F34 mRNA (PMID 26496021)
- [the compound co-treated with Genistein] results in decreased methylation of OR1F34 gene (PMID 28505145)
- [the compound co-treated with Diethylhexyl Phthalate co-treated with Dibutyl Phthalate] affects the methylation of OR1N1 promoter (PMID 23359474)
- [the compound co-treated with tributyltin] results in decreased expression of OR1O2B mRNA (PMID 31129395)
- [the compound co-treated with Estradiol] results in increased expression of OR2AG16 mRNA (PMID 26496021)
- [the compound co-treated with Diethylhexyl Phthalate co-treated with Dibutyl Phthalate] affects the methylation of OR2H15 promoter (PMID 23359474)
- [the compound co-treated with Estradiol] results in increased expression of OR2H2 mRNA (PMID 26496021)
- [the compound co-treated with Estradiol] results in decreased expression of OR2N1G mRNA (PMID 26496021)
- [the compound co-treated with tributyltin] results in decreased expression of OR2T26 mRNA (PMID 31129395)
- [the compound co-treated with tributyltin] results in decreased expression of OR2T48D mRNA (PMID 31129395)
- [the compound co-treated with Testosterone] results in decreased expression of OR2Z2 mRNA (PMID 26496021)
- [the compound co-treated with Estradiol] results in increased expression of OR3A1 mRNA (PMID 26496021)
- [the compound co-treated with tributyltin] results in decreased expression of OR4C108 mRNA (PMID 31129395)
- [the compound co-treated with Butter] affects the expression of OR4F14D mRNA (PMID 28487351)
- [the compound co-treated with Butter] affects the expression of OR4F14E mRNA (PMID 28487351)
- [the compound co-treated with Butter] affects the expression of OR4K35 mRNA (PMID 28487351)
- [the compound co-treated with Testosterone] results in decreased expression of OR4Q3 mRNA (PMID 26496021)
- [the compound co-treated with tributyltin] results in decreased expression of OR51A7 mRNA (PMID 31129395)
- [the compound co-treated with Testosterone] results in increased expression of OR51AB3 mRNA (PMID 26496021)
- [the compound co-treated with Estradiol] results in increased expression of OR51B17 mRNA (PMID 26496021)
- [the compound co-treated with Estradiol] results in increased expression of OR51B4B mRNA (PMID 26496021)
- [the compound co-treated with Estradiol] results in increased expression of OR51B6 mRNA (PMID 26496021)
- [the compound co-treated with Testosterone] results in increased expression of OR51E1 mRNA (PMID 26496021)
- [the compound co-treated with Testosterone] results in increased expression of OR51F1F mRNA (PMID 26496021)

Compound: bisphenol A (MeSH C006780)
